The Artificial Bottlebrush Polymer Channel (ABPC) Family (TC 1.D.260)

Transporter Classification Database family. Class 1: Channels/Pores; subclass 1.D: Non-Ribosomally Synthesized Channels.

The Artificial Bottlebrush Polymer Channel (ABPC) Family Bottlebrush polymers as accessible and versatile molecular scaffolds for developing efficient artificial ion channels. Adopting the bottlebrush configuration enhances ion transport activity of channels compared to their linear analogs. Matching the structure of lipid bilayers, the bottlebrush channel with a hydrophilic-hydrophobic-hydrophilic triblock architecture exhibited the highest activity among the series. Functionalized with urea groups, these channels displayed high anion selectivity. Lin et al. 2024 showed that the transport properties could be fine-tuned by modifying the chemistry of ion binding sites, thus highlighting the importance of polymer topology control in channel design, It also reveals the potential for further developing bottlebrush channels with customized features and diverse functionalities.